cupric oxide
Rattus norvegicus, Comparative Toxicogenomics Database, MeSH C030973

Cupric oxide results in decreased expression of protein:
- Alb (PMID 28212817)

Cupric oxide analog results in decreased expression of protein:
- Cat (PMID 36286243)

Cupric oxide results in increased expression of protein:
- Fshb (PMID 28212817)

Cupric oxide results in decreased activity of protein:
- Gsr (PMID 20600438)

Cupric oxide analog results in increased secretion of protein:
- Mb (PMID 36286243)

Cupric oxide analog results in increased expression of protein:
- Pcna (PMID 36286243)

Interactions in context:
- [cupric oxide co-treated with lead oxide co-treated with Zinc Oxide] results in decreased expression of ALB protein (PMID 28212817)
- costus absolute inhibits the reaction [cupric oxide analog results in decreased expression of CAT protein] (PMID 36286243)
- costus absolute inhibits the reaction [cupric oxide analog results in increased secretion of [CKM protein binds to CKB protein]] (PMID 36286243)
- cupric oxide analog results in increased secretion of [CKM protein binds to CKB protein] (PMID 36286243)
- [cupric oxide co-treated with lead oxide co-treated with Zinc Oxide] results in increased activity of GGT1 protein (PMID 28212817)
- [cupric oxide co-treated with lead oxide] results in increased activity of GGT1 protein (PMID 28212817)
- costus absolute inhibits the reaction [cupric oxide analog results in increased secretion of MB protein] (PMID 36286243)
- costus absolute inhibits the reaction [cupric oxide analog results in increased expression of PCNA protein] (PMID 36286243)
- [cupric oxide co-treated with lead oxide] results in increased expression of PRL protein (PMID 28212817)

Effects on cell and tissue processes:
- [cupric oxide co-treated with lead oxide co-treated with Zinc Oxide] results in increased amylase activity, in Lung (PMID 28212817)
- [cupric oxide co-treated with Zinc Oxide] results in increased amylase activity, in Lung (PMID 28212817)
- [cupric oxide co-treated with lead oxide co-treated with Zinc Oxide] results in increased cell migration, in Lung, Neutrophils (PMID 28212817)
- [cupric oxide co-treated with lead oxide co-treated with Zinc Oxide] results in increased cell migration, in Lung, Macrophages (PMID 28212817)
- [cupric oxide co-treated with lead oxide] results in increased cell migration, in Lung, Neutrophils (PMID 28212817)
- [cupric oxide co-treated with Zinc Oxide] results in increased cell migration, in Lung, Neutrophils (PMID 28212817)
- cupric oxide results in increased cell migration, in Lung, Neutrophils (PMID 28212817)
- costus absolute inhibits the reaction [cupric oxide analog results in decreased cellular nitric oxide homeostasis], in Myocardium (PMID 36286243)
- costus absolute inhibits the reaction [[cupric oxide analog results in decreased cellular nitric oxide homeostasis] which results in increased abundance of Nitric Oxide], in Myocardium (PMID 36286243)
- cupric oxide analog results in decreased cellular nitric oxide homeostasis, in Myocardium (PMID 36286243)
- [cupric oxide analog results in decreased cellular nitric oxide homeostasis] which results in increased abundance of Nitric Oxide, in Myocardium (PMID 36286243)
- cupric oxide affects creatinine metabolic process, in Serum (PMID 28212817)
- costus absolute inhibits the reaction [cupric oxide analog results in increased lipid oxidation], in Myocardium (PMID 36286243)
- costus absolute inhibits the reaction [[cupric oxide analog results in increased lipid oxidation] which results in increased abundance of Thiobarbituric Acid Reactive Substances], in Myocardium (PMID 36286243)
- cupric oxide analog results in increased lipid oxidation, in Myocardium (PMID 36286243)
- [cupric oxide analog results in increased lipid oxidation] which results in increased abundance of Thiobarbituric Acid Reactive Substances, in Myocardium (PMID 36286243)
- costus absolute inhibits the reaction [cupric oxide analog results in increased negative regulation of multicellular organism growth], in Body Regions (PMID 36286243)
- cupric oxide analog results in increased negative regulation of multicellular organism growth, in Body Regions (PMID 36286243)
- costus absolute inhibits the reaction [cupric oxide analog results in increased negative regulation of superoxide dismutase activity], in Myocardium (PMID 36286243)
- cupric oxide analog results in increased negative regulation of superoxide dismutase activity, in Myocardium (PMID 36286243)
- cupric oxide results in increased negative regulation of voltage-gated sodium channel activity, in CA1 Region, Hippocampal, Neurons (PMID 21218498)
- Tiopronin inhibits the reaction [cupric oxide results in increased negative regulation of voltage-gated sodium channel activity], in CA1 Region, Hippocampal, Neurons (PMID 21218498)
- costus absolute inhibits the reaction [cupric oxide analog results in increased positive regulation of cellular extravasation], in Myocardium, Leukocytes (PMID 36286243)
- cupric oxide analog results in increased positive regulation of cellular extravasation, in Myocardium, Leukocytes (PMID 36286243)
- [cupric oxide co-treated with lead oxide co-treated with Zinc Oxide] results in increased positive regulation of urine volume (PMID 28212817)
- [cupric oxide co-treated with lead oxide] results in increased positive regulation of urine volume (PMID 28212817)
- [cupric oxide co-treated with Zinc Oxide] results in increased positive regulation of urine volume (PMID 28212817)
- cupric oxide results in increased positive regulation of urine volume (PMID 28212817)
- cupric oxide affects regulation of membrane depolarization during action potential, in CA1 Region, Hippocampal, Neurons (PMID 21218498)
- cupric oxide affects regulation of neuronal action potential, in CA1 Region, Hippocampal, Neurons (PMID 21218498)
- [cupric oxide co-treated with lead oxide co-treated with Zinc Oxide] results in increased succinate dehydrogenase activity, in Lung (PMID 28212817)
- [cupric oxide co-treated with lead oxide] results in increased succinate dehydrogenase activity, in Lung (PMID 28212817)
- [cupric oxide co-treated with Zinc Oxide] results in increased succinate dehydrogenase activity, in Lung (PMID 28212817)
- cupric oxide results in increased succinate dehydrogenase activity, in Lung (PMID 28212817)
- costus absolute inhibits the reaction [cupric oxide analog results in increased sulfur compound metabolic process], in Myocardium (PMID 36286243)
- costus absolute inhibits the reaction [[cupric oxide analog results in increased sulfur compound metabolic process] which results in decreased abundance of Glutathione], in Myocardium (PMID 36286243)
- costus absolute inhibits the reaction [[cupric oxide analog results in increased sulfur compound metabolic process] which results in increased abundance of Sulfhydryl Compounds], in Myocardium (PMID 36286243)
- cupric oxide analog results in increased sulfur compound metabolic process, in Myocardium (PMID 36286243)
- [cupric oxide analog results in increased sulfur compound metabolic process] which results in decreased abundance of Glutathione, in Myocardium (PMID 36286243)
- [cupric oxide analog results in increased sulfur compound metabolic process] which results in increased abundance of Sulfhydryl Compounds, in Myocardium (PMID 36286243)
